Candidate Homo sapiens genes, from OCR of the figure and alias matching: IL6, TXNIP, NLRP3

Caption: The mechanism map of the protective properties of COG1410 against cerebral I/R injury. Inflammation, oxidative stress, and apoptosis were triggered by cerebral I/R, which resulted in brain injury, neurological deficits, and even mortality. COG1410 treatment could improve the changes mentioned above. Mechanistically, COG1410 of LRP1 agonist shifted microglia towards the M2 phenotype by inhibiting the TXNIP/NLRP3 signaling pathway. The activation was labeled with “+,” and the inhibition was labeled with “-.”
Paper: Activation of LRP1 Ameliorates Cerebral Ischemia/Reperfusion Injury and Cognitive Decline by Suppressing Neuroinflammation and Oxidative Stress through TXNIP/NLRP3 Signaling Pathway in Mice. Cheng-Jie Yang, et al. Oxid Med Cell Longev. 2022;2022:8729398. PMC9410841, F11
Pathway figure: Activation of LRP1 Ameliorates Cerebral Ischemia/Reperfusion Injury and Cognitive Decline by Suppressing Neuroinflammation and Oxidative Stress through TXNIP/NLRP3 Signaling Pathway in Mice
